rcsA regulon
Escherichia coli str. K-12 substr. MG1655, Abasy Atlas

Regulator gene: b1951, DNA-binding transcriptional activator RcsA

Activated targets (1):
- RcsAB: strong evidence
